2,5-diaminotoluene
Homo sapiens, Comparative Toxicogenomics Database, MeSH C007303

2,5-diaminotoluene results in decreased expression of mRNA:
- AQP3 (PMID 15140218)

2,5-diaminotoluene results in increased expression of mRNA:
- IL1B (PMID 15140218)
